BioModels MODEL1009150000: Gille2010_HepatoNet1_Metabolic_Network (part 6 of 11)

Publication: PMID 20823849

This is the genome-scale metabolic network of a hepatocyte described in the article:
HepatoNet1: a comprehensive metabolic reconstruction of the human hepatocyte for the analysis of liver physiology.
Gille C, Bölling C, Hoppe A, Bulik S, Hoffmann S, Hübner K, Karlstädt A, Ganeshan R, König M, Rother K, Weidlich M, Behre J and Holzhütter HG. Mol Syst Biol. 2010 Sep 7;6:411.; PmID: 20823849 , DOI: 10.1038/msb.2010.62
Abstract:
We present HepatoNet1, the first reconstruction of a comprehensive metabolic network of the human hepatocyte that is shown to accomplish a large canon of known metabolic liver functions. The network comprises 777 metabolites in six intracellular and two extracellular compartments and 2539 reactions, including 1466 transport reactions. It is based on the manual evaluation of >1500 original scientific research publications to warrant a high-quality evidence-based model. The final network is the result of an iterative process of data compilation and rigorous computational testing of network functionality by means of constraint-based modeling techniques. Taking the hepatic detoxification of ammonia as an example, we show how the availability of nutrients and oxygen may modulate the interplay of various metabolic pathways to allow an efficient response of the liver to perturbations of the homeostasis of blood compounds.
This model was taken from the supplementary materials of the article. Only the notes and the compartment names were slightly altered.

736. r0736: ATP(c) + Fructose-6P(c) => ADP(c) + Fructose-1,6PP(c)
737. r0737: H2O(s) + 3-Ketolactose(s) <=> Glucose(s) + 3-Keto-beta-D-galactose(s)
738. r0738: Zymosterol(r) <=> 5alpha-Cholesta-7,24-dien-3beta-ol(r)
739. r0739: 5beta-Cholestane-3alpha,7alpha,26-triol(c) + NAD+(c) <=> 3alpha,7alpha-Dihydroxy-5beta-cholestan-26-al(c) + NADH(c)
740. r0740: 5beta-Cholestane-3alpha,7alpha-diol(m) + NADPH(m) + O2(m) <=> 5beta-Cholestane-3alpha,7alpha,26-triol(m) + H2O(m) + NADP+(m)
741. r0741: 3alpha,7alpha,12alpha-Trihydroxycoprostane(c) + NADPH(c) + O2(c) <=> 5beta-Cholestane-3alpha,7alpha,12alpha,26-tetrol(c) + H2O(c) + NADP+(c)
742. r0742: 3alpha,7alpha,12alpha-Trihydroxycoprostane(m) + NADPH(m) + O2(m) <=> 5beta-Cholestane-3alpha,7alpha,12alpha,26-tetrol(m) + H2O(m) + NADP+(m)
743. r0743: 3alpha,7alpha,12alpha,24-Tetrahydroxy-5beta-cholestanoyl-CoA(p) + NAD+(p) => 3alpha,7alpha,12alpha-Trihydroxy-5beta-24-oxocholestanoyl-CoA(p) + NADH(p)
744. r0744: 3alpha,7alpha,12alpha,24-Tetrahydroxy-5beta-cholestanoyl-CoA(p) <=> 3alpha,7alpha,12alpha-Trihydroxy-5beta-cholest-24-enoyl-CoA(p) + H2O(p)
745. r0745: 7alpha-Hydroxy-5beta-cholestan-3-one(c) + NADP+(c) <=> 7alpha-Hydroxycholest-4-en-3-one(c) + NADPH(c)
746. r0746: 5beta-Cholestane-3alpha,7alpha-diol(c) + NAD+(c) <=> 7alpha-Hydroxy-5beta-cholestan-3-one(c) + NADH(c)
747. r0747: 5beta-Cholestane-3alpha,7alpha-diol(c) + NADP+(c) <=> 7alpha-Hydroxy-5beta-cholestan-3-one(c) + NADPH(c)
748. r0748: 7alpha,12alpha-Dihydroxy-5beta-cholestan-3-one(c) + NADP+(c) <=> 7alpha,12alpha-Dihydroxycholest-4-en-3-one(c) + NADPH(c)
749. r0749: 3alpha,7alpha,12alpha-Trihydroxycoprostane(c) + NAD+(c) <=> NADH(c) + 7alpha,12alpha-Dihydroxy-5beta-cholestan-3-one(c)
750. r0750: 3alpha,7alpha,12alpha-Trihydroxycoprostane(c) + NADP+(c) <=> NADPH(c) + 7alpha,12alpha-Dihydroxy-5beta-cholestan-3-one(c)
751. r0751: 7alpha-Hydroxycholest-4-en-3-one(r) + O2(r) + NADPH(r) => 7alpha,12alpha-Dihydroxycholest-4-en-3-one(r) + H2O(r) + NADP+(r)
752. r0752: 3,4-Dihydroxymandelaldehyde(m) + NAD+(m) + H2O(m) <=> 3,4-Dihydroxymandelate(m) + NADH(m)
753. r0753: 3,4-Dihydroxymandelaldehyde(m) + H2O(m) + NADP+(m) <=> 3,4-Dihydroxymandelate(m) + NADPH(m)
754. r0754: 3-Methoxy-4-hydroxyphenylacetaldehyde(m) + NAD+(m) + H2O(m) <=> NADH(m) + Homovanillate(m)
755. r0755: 3-Methoxy-4-hydroxyphenylacetaldehyde(m) + H2O(m) + NADP+(m) <=> NADPH(m) + Homovanillate(m)
756. r0756: 3-Methoxy-4-hydroxyphenylglycolaldehyde(m) + NAD+(m) + H2O(m) <=> NADH(m) + Vanillylmandelate(m)
757. r0757: 3-Methoxy-4-hydroxyphenylglycolaldehyde(m) + H2O(m) + NADP+(m) <=> NADPH(m) + Vanillylmandelate(m)
758. r0758: 5-Hydroxyindoleacetaldehyde(c) + NAD+(c) + H2O(c) <=> NADH(c) + 5-Hydroxyindoleacetate(c)
759. r0759: 5-Hydroxyindoleacetaldehyde(c) + O2(c) + H2O(c) <=> H2O2(c) + 5-Hydroxyindoleacetate(c)
760. r0760: Butyryl-ACP(c) + Malonyl-ACP(c) <=> CO2(c) + ACP(c) + 3-Oxohexanoyl-ACP(c)
761. r0761: D-3-Hydroxyhexanoyl-ACP(c) + NADP+(c) <=> NADPH(c) + 3-Oxohexanoyl-ACP(c)
762. r0762: D-3-Hydroxyhexanoyl-ACP(c) <=> H2O(c) + (2E)-Hexenoyl-ACP(c)
763. r0763: Hexanoyl-ACP(c) + NADP+(c) <=> NADPH(c) + (2E)-Hexenoyl-ACP(c)
764. r0764: Malonyl-ACP(c) + Hexanoyl-ACP(c) <=> 3-Oxooctanoyl-ACP(c) + CO2(c) + ACP(c)
765. r0765: Octanoyl-ACP(c) + NADP+(c) <=> (2E)-Octenoyl-ACP(c) + NADPH(c)
766. r0766: Octanoyl-ACP(c) + Malonyl-ACP(c) <=> 3-Oxodecanoyl-ACP(c) + CO2(c) + ACP(c)
767. r0767: Decanoyl-ACP(c) + NADP+(c) <=> (2E)-Decenoyl-ACP(c) + NADPH(c)
768. r0768: Decanoyl-ACP(c) + Malonyl-ACP(c) <=> 3-Oxododecanoyl-ACP(c) + CO2(c) + ACP(c)
769. r0769: D-3-Hydroxydodecanoyl-ACP(c) + NADP+(c) <=> 3-Oxododecanoyl-ACP(c) + NADPH(c)
770. r0770: D-3-Hydroxydodecanoyl-ACP(c) <=> (2E)-Dodecenoyl-ACP(c) + H2O(c)
771. r0771: Tetradecanoyl-ACP(c) + NADP+(c) <=> NADPH(c) + (2E)-Tetradecenoyl-ACP(c)
772. r0772: Tetradecanoyl-ACP(c) + Malonyl-ACP(c) <=> 3-Oxohexadecanoyl-ACP(c) + CO2(c) + ACP(c)
773. r0773: Hexadecanoyl-ACP(c) + NADP+(c) <=> (2E)-Hexadecenoyl-ACP(c) + NADPH(c)
774. r0774: UroporphyrinogenI(s) <=> CoproporphyrinogenI(s) + 4 CO2(s)
775. r0775: Formamidopyrimidine_nucleoside_triphosphate(c) + H2O(c) <=> 2,5-Diaminopyrimidine_nucleoside_triphosphate(c) + Formate(c)
776. r0776: Formamidopyrimidine_nucleoside_triphosphate(n) + H2O(n) <=> 2,5-Diaminopyrimidine_nucleoside_triphosphate(n) + Formate(n)
777. r0777: 2,5-Diaminopyrimidine_nucleoside_triphosphate(c) <=> 2,5-Diamino-6-(5-triphosphoryl-3,4-trihydroxy-2-oxopentyl)-_amino-4-oxopyrimidine(c)
778. r0778: 2,5-Diaminopyrimidine_nucleoside_triphosphate(n) <=> 2,5-Diamino-6-(5-triphosphoryl-3,4-trihydroxy-2-oxopentyl)-_amino-4-oxopyrimidine(n)
779. r0779: 3-Hydroxyisobutyryl-CoA(m) + H2O(m) => 3-Hydroxyisobutyrate(m) + CoA(m)
780. r0780: 14-Demethyllanosterol(r) + NADP+(r) <=> 4,4-Dimethyl-5alpha-cholesta-8,14,24-trien-3beta-ol(r) + NADPH(r)
781. r0781: 3 O2(r) + 3 NADPH(r) + Lanosterol(r) <=> 4,4-Dimethyl-5alpha-cholesta-8,14,24-trien-3beta-ol(r) + Formate(r) + 4 H2O(r) + 3 NADP+(r)
782. r0782: GDP-L-fucose(c) + NAD+(c) <=> GDP-4-dehydro-6-deoxy-D-mannose(c) + NADH(c)
783. r0783: Lathosterol(r) + NADP+(r) <=> 5alpha-Cholesta-7,24-dien-3beta-ol(r) + NADPH(r)
784. r0784: Xylitol(c) + NAD+(c) <=> L-Xylulose(c) + NADH(c)
785. r0785: Trehalose(s) + H2O(s) <=> 2 Glucose(s)
786. r0786: Sphingosine-1P(c) => Ethanolamine-P(c) + Hexadecenal(c)
787. r0787: H2O(c) + Sphinganine-1P(c) => Sphinganine(c) + Pi(c)
788. r0788: SAM(c) + N-Methylethanolamine-P(c) <=> SAH(c) + Phosphodimethylethanolamine(c)
789. r0789: SAM(c) + Phosphodimethylethanolamine(c) <=> SAH(c) + Phosphocholine(c)
790. r0790: Ethanolamine-P(c) + H2O(c) => Ethanolamine(c) + Pi(c)
791. r0791: (2E)-Hexenoyl-CoA(m) + NADPH(m) <=> Hexanoyl-CoA(m) + NADP+(m)
792. r0792: 5-Methyl-THF(c) + NAD+(c) <=> 5,10-Methylene-THF(c) + NADH(c)
793. r0793: Lathosterol(r) + NADPH(r) + O2(r) <=> Provitamin_D3(r) + 2 H2O(r) + NADP+(r)
794. r0794: Choloyl-CoA(c) + H2O(c) => Cholate(c) + CoA(c)
795. r0795: H2O(c) + H2S2O3(c) => Sulfate(c) + H2S(c)
796. r0796: NADH(c) + Ribose(c) <=> Ribitol(c) + NAD+(c)
797. r0797: Chenodeoxycholoyl-CoA(c) + Glycine(c) <=> CoA(c) + Glycochenodeoxycholate(c)
798. r0798: Chenodeoxycholoyl-CoA(c) + Taurine(c) <=> CoA(c) + Taurochenodeoxycholate(c)
799. r0799: Chenodeoxycholoyl-CoA(p) + Taurine(p) => CoA(p) + Taurochenodeoxycholate(p)
800. r0800: SAM(c) => SAH(c) + Activated_methyl_group(c)
801. r0801: GTP(c) + GDP(m) <=> GTP(m) + GDP(c)
802. r0802: Albumin(c) <=> Albumin(s)
803. r0803: Albumin(s) => Albumin(l)
804. r0804: Antichymotrypsin(c) <=> Antichymotrypsin(s)
805. r0805: Antichymotrypsin(s) => Antichymotrypsin(l)
806. r0806: Antitrypsin(c) <=> Antitrypsin(s)
807. r0807: Antitrypsin(s) => Antitrypsin(l)
808. r0808: ApoA1(c) <=> ApoA1(s)
809. r0809: Inosine(s) + Adenosine(c) <=> Inosine(c) + Adenosine(s)
810. r0810: Na+(s) + Adenosine(s) => Na+(c) + Adenosine(c)
811. r0811: ATP(r) + AMP(c) <=> ATP(c) + AMP(r)
812. r0812: ATP(c) + AMP(p) <=> ATP(p) + AMP(c)
813. r0813: Bilirubin-bisglucuronoside(r) + ATP(r) + H2O(r) => Bilirubin-bisglucuronoside(b) + ADP(r) + Pi(r)
814. r0814: Bilirubin-bisglucuronoside(c) + ATP(c) + H2O(c) => Bilirubin-bisglucuronoside(b) + ADP(c) + Pi(c)
815. r0815: Adenine(c) <=> Adenine(s)
816. r0816: Hypoxanthine(c) <=> Hypoxanthine(s)
817. r0817: Citrulline(c) <=> Citrulline(s)
818. r0818: dUMP(c) <=> dUMP(m)
819. r0819: AKG(c) + Succinate(m) <=> AKG(m) + Succinate(c)
820. r0820: AKG(c) + Malate(m) <=> AKG(m) + Malate(c)
821. r0821: Fumarate(c) + Succinate(m) <=> Fumarate(m) + Succinate(c)
822. r0822: Fumarate(c) + Malate(m) <=> Fumarate(m) + Malate(c)
823. r0823: Glucose-6P(c) <=> Glucose-6P(r)
824. r0824: Galactose(s) => Galactose(c)
825. r0825: Isoleucine(l) => Isoleucine(c)
826. r0826: Inositol(c) => Inositol(r)
827. r0827: Inositol(c) <=> Inositol(s)
828. r0828: Succinate(c) + Pi(m) <=> Succinate(m) + Pi(c)
829. r0829: Succinate(c) + Sulfate(m) <=> Succinate(m) + Sulfate(c)
830. r0830: Succinate(c) + Sulfite(m) <=> Succinate(m) + Sulfite(c)
831. r0831: Malate(c) + Pi(m) <=> Malate(m) + Pi(c)
832. r0832: Malate(c) + Sulfate(m) <=> Malate(m) + Sulfate(c)
833. r0833: Malate(c) + Sulfite(m) <=> Malate(m) + Sulfite(c)
834. r0834: Malonate(c) + Pi(m) <=> Malonate(m) + Pi(c)
835. r0835: Malonate(c) + Sulfate(m) <=> Malonate(m) + Sulfate(c)
836. r0836: Malonate(c) + Sulfite(m) <=> Malonate(m) + Sulfite(c)
837. r0837: NH3(c) <=> NH3(s)
838. r0838: NH3(c) <=> NH3(m)
839. r0839: Orotate(s) <=> Orotate(c)
840. r0840: Ribose-5P(c) <=> Ribose-5P(r)
841. r0841: Ribulose-5P(c) <=> Ribulose-5P(r)
842. r0842: UDP-glucose(c) <=> UDP-glucose(r)
843. r0843: UDP-glucose(c) + UMP(r) <=> UDP-glucose(r) + UMP(c)
844. r0844: UDP-glucuronate(c) + UMP(r) <=> UDP-glucuronate(r) + UMP(c)
845. r0845: UDP-N-acetylglucosamine(c) + UMP(r) => UDP-N-acetylglucosamine(r) + UMP(c)
846. r0846: UDP-xylose(c) + UMP(r) <=> UDP-xylose(r) + UMP(c)
847. r0847: Uracil(s) <=> Uracil(c)
848. r0848: H2O(r) <=> H2O(c)
849. r0849: H2O(s) <=> H2O(c)
850. r0850: H2O(l) <=> H2O(c)
851. r0851: H2O(m) <=> H2O(c)
852. r0852: H2O(p) <=> H2O(c)
853. r0853: ATP(c) + Pi(m) => ATP(m) + Pi(c)
854. r0854: O2(r) <=> O2(c)
855. r0855: O2(s) <=> O2(c)
856. r0856: O2(m) <=> O2(c)
857. r0857: O2(p) <=> O2(c)
858. r0858: ADP(r) + ATP(c) => ADP(c) + ATP(r)
859. r0859: ADP(c) + ATP(l) <=> ADP(l) + ATP(c)
860. r0860: ADP(c) + ATP(p) <=> ADP(p) + ATP(c)
861. r0861: Pi(s) + 3 Na+(s) => Pi(c) + 3 Na+(c)
862. r0862: CoA(c) <=> CoA(r)
863. r0863: CoA(c) <=> CoA(m)
864. r0864: CoA(c) <=> CoA(p)
865. r0865: CO2(r) <=> CO2(c)
866. r0866: CO2(b) <=> CO2(c)
867. r0867: CO2(c) <=> CO2(s)
868. r0868: CO2(c) <=> CO2(m)
869. r0869: CO2(p) <=> CO2(c)
870. r0870: FAD(s) <=> FAD(c)
871. r0871: Pyridoxal-P(s) <=> Pyridoxal-P(c)
872. r0872: Pyruvate(c) + H+(PG)(c) => Pyruvate(m) + H+(PG)(m)
873. r0873: Pyruvate(s) + H+(PG)(s) <=> Pyruvate(c) + H+(PG)(c)
874. r0874: Pyruvate(p) + H+(PG)(p) <=> Pyruvate(c) + H+(PG)(c)
875. r0875: Glutamate(c) + H+(PG)(c) => Glutamate(m) + H+(PG)(m)
876. r0876: Glutamate(c) + H+(PG)(c) + Aspartate(m) => Glutamate(m) + H+(PG)(m) + Aspartate(c)
877. r0877: Glutamate(c) + Cystine(s) <=> Glutamate(s) + Cystine(c)
878. r0878: Glutamate(s) + 3 Na+(s) + H+(PG)(s) + K+(c) => Glutamate(c) + 3 Na+(c) + H+(PG)(c) + K+(s)
879. r0879: AKG(s) + Na+(s) => AKG(c) + Na+(c)
880. r0880: Heme(m) => Heme(c)
881. r0881: Acetate(c) + Na+(c) <=> Acetate(s) + Na+(s)
882. r0882: Acetate(c) + H+(PG)(c) <=> Acetate(s) + H+(PG)(s)
883. r0883: Alanine(l) => Alanine(c)
884. r0884: Succinate(s) + 3 Na+(s) => 3 Na+(c) + Succinate(c)
885. r0885: GSH(c) + Pi(m) <=> GSH(m) + Pi(c)
886. r0886: CMP(c) <=> CMP(r)
887. r0887: Formate(c) <=> Formate(r)
888. r0888: Formate(c) => Formate(m)
889. r0889: Sulfate(s) + 2 HCO3-(c) <=> Sulfate(c) + 2 HCO3-(s)
890. r0890: Arginine(c) + H+(PG)(c) => Arginine(m) + H+(PG)(m)
891. r0891: Glutamine(c) + H+(PG)(c) => Glutamine(m) + H+(PG)(m)
892. r0892: UTP(c) <=> UTP(s)
893. r0893: H+(PG)(m) + Ornithine(c) <=> H+(PG)(c) + Ornithine(m)
894. r0894: Citrulline(m) + H+(PG)(m) + Ornithine(c) <=> Citrulline(c) + H+(PG)(c) + Ornithine(m)
895. r0895: Acetaldehyde(s) <=> Acetaldehyde(c)
896. r0896: Urea(c) <=> Urea(s)
897. r0897: Urea(c) <=> Urea(m)
898. r0898: Fructose(s) <=> Fructose(c)
899. r0899: beta-Alanine(c) <=> beta-Alanine(s)
900. r0900: beta-Alanine(c) <=> beta-Alanine(m)
901. r0901: Choline(s) <=> Choline(c)
902. r0902: 2 Chloride(s) + Na+(s) + K+(s) => 2 Chloride(c) + Na+(c) + K+(c)
903. r0903: Glycerol(c) <=> Glycerol(s)
904. r0904: Glycerol(c) <=> Glycerol(m)
905. r0905: Ribose(c) <=> Ribose(s)
906. r0906: Leucine(c) + H+(PG)(c) => Leucine(m) + H+(PG)(m)
907. r0907: Putrescine(m) <=> Putrescine(c)
908. r0908: N-Acetylglucosamine(c) <=> N-Acetylglucosamine(r)
909. r0909: N-Acetylglucosamine(l) <=> N-Acetylglucosamine(r)
910. r0910: N-Acetylglucosamine(l) => N-Acetylglucosamine(c)
911. r0911: Proline(c) + Glutamate(m) <=> Proline(m) + Glutamate(c)
912. r0912: Citrate(c) + Malate(m) <=> Citrate(m) + Malate(c)
913. r0913: Isocitrate(m) + Malate(c) <=> Isocitrate(c) + Malate(m)
914. r0914: Nicotinamide(c) <=> Nicotinamide(s)
915. r0915: Citrate(c) + Succinate(m) <=> Citrate(m) + Succinate(c)
916. r0916: Citrate(c) + PEP(m) <=> Citrate(m) + PEP(c)
917. r0917: Citrate(c) + Isocitrate(m) <=> Citrate(m) + Isocitrate(c)
918. r0918: Mannose(s) => Mannose(c)
919. r0919: H+(PG)(c) + Acetoacetate(c) <=> H+(PG)(s) + Acetoacetate(s)
920. r0920: H+(PG)(c) + Acetoacetate(c) => H+(PG)(m) + Acetoacetate(m)
921. r0921: Thymine(c) => Thymine(m)
922. r0922: Thymine(s) <=> Thymine(c)
923. r0923: Valine(c) + H+(PG)(c) => Valine(m) + H+(PG)(m)
924. r0924: Cholesterol(r) + 2 ATP(r) + 2 H2O(r) => Cholesterol(b) + 2 ADP(r) + 2 Pi(r)
925. r0925: Threonine(l) => Threonine(c)
926. r0926: 3PG(m) => 3PG(c)
927. r0927: Acetone(m) <=> Acetone(s)
928. r0928: Sarcosine(c) <=> Sarcosine(s)
929. r0929: Thymidine(s) + Na+(s) => Thymidine(c) + Na+(c)
930. r0930: Arachidonate(s) => Arachidonate(c)
931. r0931: Arachidonate(l) => Arachidonate(r)
932. r0932: Arachidonate(l) <=> Arachidonate(c)
933. r0933: Guanine(c) <=> Guanine(s)
934. r0934: Taurine(c) => Taurine(p)
935. r0935: Palmitate(s) => Palmitate(c)
936. r0936: Palmitate(l) => Palmitate(r)
937. r0937: Palmitate(l) <=> Palmitate(c)
938. r0938: Pyridoxal(c) <=> Pyridoxal(s)
939. r0939: Nicotinate(s) <=> Nicotinate(c)
940. r0940: H2S(c) <=> H2S(s)
941. r0941: HCO3-(c) <=> HCO3-(m)
942. r0942: Creatine(c) <=> Creatine(s)
943. r0943: Pyridoxine(s) <=> Pyridoxine(c)
944. r0944: Spermidine(c) <=> Spermidine(s)
945. r0945: 2-Oxoadipate(c) + AKG(m) <=> 2-Oxoadipate(m) + AKG(c)
946. r0946: Citrulline(c) + Ornithine(s) <=> Citrulline(s) + Ornithine(c)
947. r0947: Citrulline(c) + Ornithine(m) <=> Citrulline(m) + Ornithine(c)
948. r0948: Glucosamine(s) => Glucosamine(c)
949. r0949: Deoxyguanosine(c) => Deoxyguanosine(m)
950. r0950: dGMP(m) => dGMP(c)
951. r0951: Thiamin(s) <=> Thiamin(c)
952. r0952: Histamine(s) <=> Histamine(c)
953. r0953: Isoleucine(c) + H+(PG)(c) => Isoleucine(m) + H+(PG)(m)
954. r0954: (R)-Mevalonate(c) <=> (R)-Mevalonate(p)
955. r0955: 5-Aminolevulinate(m) => 5-Aminolevulinate(c)
956. r0956: Farnesyl-PP(p) <=> Farnesyl-PP(r)
957. r0957: Ethanol(s) <=> Ethanol(c)
958. r0958: Ribitol(s) <=> Ribitol(c)
959. r0959: Cytidine(s) <=> Cytidine(c)
960. r0960: Bilirubin(c) + Na+(c) <=> Bilirubin(r) + Na+(r)
961. r0961: Bilirubin(s) + Na+(s) => Bilirubin(c) + Na+(c)
962. r0962: Folate(c) => Folate(m)
963. r0963: Folate(s) => Folate(c)
964. r0964: Deoxyuridine(s) <=> Deoxyuridine(c)
965. r0965: NO(c) <=> NO(s)
966. r0966: Pyridoxamine(s) <=> Pyridoxamine(c)
967. r0967: Methylglyoxal(s) <=> Methylglyoxal(c)
968. r0968: N-Acetyl-D-mannosamine(r) => N-Acetyl-D-mannosamine(s)
969. r0969: Cholate(c) + 2 ATP(c) + 2 H2O(c) => Cholate(b) + 2 ADP(c) + 2 Pi(c)
970. r0970: Cholate(c) <=> Cholate(r)
971. r0971: O2.-(s) <=> O2.-(c)
972. r0972: Spermine(c) <=> Spermine(s)
973. r0973: Pantetheine(m) <=> Pantetheine(c)
974. r0974: Pantothenate(s) + Na+(s) <=> Pantothenate(c) + Na+(c)
975. r0975: Dihydrothymine(c) <=> Dihydrothymine(m)
976. r0976: Protoporphyrinogen_IX(m) <=> Protoporphyrinogen_IX(c)
977. r0977: (R)-3-Hydroxybutanoate(c) + H+(PG)(c) => (R)-3-Hydroxybutanoate(m) + H+(PG)(m)
978. r0978: (R)-3-Hydroxybutanoate(s) + H+(PG)(s) <=> (R)-3-Hydroxybutanoate(c) + H+(PG)(c)
979. r0979: D-3-Amino-isobutanoate(s) <=> D-3-Amino-isobutanoate(c)
980. r0980: Ascorbate(s) + Na+(s) <=> Ascorbate(c) + Na+(c)
981. r0981: NH4+(c) <=> NH4+(s)
982. r0982: Stearate(s) => Stearate(c)
983. r0983: Stearate(l) => Stearate(r)
984. r0984: Stearate(l) <=> Stearate(c)
985. r0985: Linoleate(s) => Linoleate(c)
986. r0986: Linoleate(l) => Linoleate(r)
987. r0987: Linoleate(l) <=> Linoleate(c)
988. r0988: Lanosterol(r) => Lanosterol(p)
989. r0989: Choloyl-CoA(r) <=> Choloyl-CoA(c)
990. r0990: Choloyl-CoA(p) <=> Choloyl-CoA(c)
991. r0991: 2 ATP(c) + 2 H2O(c) + Glycocholate(c) => 2 ADP(c) + 2 Pi(c) + Glycocholate(b)
992. r0992: Glycocholate(s) + Lepidimoide(s) <=> Glycocholate(c) + Lepidimoide(c)
993. r0993: 2 ATP(c) + 2 H2O(c) + Chenodiol(c) => 2 ADP(c) + 2 Pi(c) + Chenodiol(b)
994. r0994: Chenodiol(c) <=> Chenodiol(r)
995. r0995: L-Carnitine(c) + O-Acetylcarnitine(r) <=> L-Carnitine(r) + O-Acetylcarnitine(c)
996. r0996: L-Carnitine(c) + O-Acetylcarnitine(p) <=> L-Carnitine(p) + O-Acetylcarnitine(c)
997. r0997: L-Octanoylcarnitine(p) + L-Carnitine(c) => L-Octanoylcarnitine(c) + L-Carnitine(p)
998. r0998: L-Carnitine(c) + L-Palmitoylcarnitine(r) <=> L-Carnitine(r) + L-Palmitoylcarnitine(c)
999. r0999: L-Carnitine(c) + L-Palmitoylcarnitine(p) <=> L-Carnitine(p) + L-Palmitoylcarnitine(c)
1000. r1000: L-Carnitine(c) + palmitoleoyl-Carnitine(r) <=> L-Carnitine(r) + palmitoleoyl-Carnitine(c)
1001. r1001: L-Carnitine(c) + palmitoleoyl-Carnitine(m) <=> L-Carnitine(m) + palmitoleoyl-Carnitine(c)
1002. r1002: L-Carnitine(c) + linoleic-Carnitine(r) <=> L-Carnitine(r) + linoleic-Carnitine(c)
1003. r1003: L-Carnitine(c) + linoleic-Carnitine(p) => L-Carnitine(p) + linoleic-Carnitine(c)
1004. r1004: L-Carnitine(c) + Malonyl-Carnitin(r) <=> L-Carnitine(r) + Malonyl-Carnitin(c)
1005. r1005: L-Carnitine(c) + Malonyl-Carnitin(m) <=> L-Carnitine(m) + Malonyl-Carnitin(c)
1006. r1006: L-Carnitine(c) + Malonyl-Carnitin(p) <=> L-Carnitine(p) + Malonyl-Carnitin(c)
1007. r1007: L-Carnitine(c) + Arachidonyl-Carnitine(r) <=> L-Carnitine(r) + Arachidonyl-Carnitine(c)
1008. r1008: L-Carnitine(c) + Arachidonyl-Carnitine(p) => L-Carnitine(p) + Arachidonyl-Carnitine(c)
1009. r1009: Dopamine(s) <=> Dopamine(c)
1010. r1010: N-Pantothenoylcysteine(c) <=> N-Pantothenoylcysteine(m)
1011. r1011: 3alpha,7alpha-Dihydroxy-5beta-cholestanate(c) => 3alpha,7alpha-Dihydroxy-5beta-cholestanate(r)
1012. r1012: 3alpha,7alpha-Dihydroxy-5beta-cholestanoyl-CoA(r) + 2 ATP(r) + 2 H2O(r) => 3alpha,7alpha-Dihydroxy-5beta-cholestanoyl-CoA(p) + 2 ADP(r) + 2 Pi(r)
1013. r1013: 3alpha,7alpha,12alpha-Trihydroxy-5beta-cholestanate(c) => 3alpha,7alpha,12alpha-Trihydroxy-5beta-cholestanate(r)
1014. r1014: 2 ATP(r) + 2 H2O(r) + 3alpha,7alpha,12alpha-Trihydroxy-5beta-cholestanoyl-CoA(r) => 2 ADP(r) + 2 Pi(r) + 3alpha,7alpha,12alpha-Trihydroxy-5beta-cholestanoyl-CoA(p)
1015. r1015: Taurocholate(s) + Na+(s) => Taurocholate(c) + Na+(c)
1016. r1016: Taurocholate(c) + 2 ATP(c) + 2 H2O(c) => Taurocholate(b) + 2 ADP(c) + 2 Pi(c)
1017. r1017: Taurocholate(p) + 2 ATP(p) + 2 H2O(p) => Taurocholate(b) + 2 ADP(p) + 2 Pi(p)
1018. r1018: Chenodeoxycholoyl-CoA(r) <=> Chenodeoxycholoyl-CoA(c)
1019. r1019: Chenodeoxycholoyl-CoA(p) <=> Chenodeoxycholoyl-CoA(c)
1020. r1020: 5beta-Cholestane-3alpha,7alpha,26-triol(m) <=> 5beta-Cholestane-3alpha,7alpha,26-triol(c)
1021. r1021: 5beta-Cholestane-3alpha,7alpha,12alpha,26-tetrol(m) <=> 5beta-Cholestane-3alpha,7alpha,12alpha,26-tetrol(c)
1022. r1022: 5beta-Cholestane-3alpha,7alpha-diol(c) <=> 5beta-Cholestane-3alpha,7alpha-diol(m)
1023. r1023: 3alpha,7alpha,12alpha-Trihydroxycoprostane(c) <=> 3alpha,7alpha,12alpha-Trihydroxycoprostane(m)
1024. r1024: 7alpha-Hydroxycholest-4-en-3-one(r) + 2 ATP(r) + 2 H2O(r) => 7alpha-Hydroxycholest-4-en-3-one(c) + 2 ADP(r) + 2 Pi(r)
1025. r1025: 7alpha,12alpha-Dihydroxycholest-4-en-3-one(r) + 2 ATP(r) + 2 H2O(r) => 7alpha,12alpha-Dihydroxycholest-4-en-3-one(c) + 2 ADP(r) + 2 Pi(r)
1026. r1026: 2 ATP(c) + 2 H2O(c) + Glycochenodeoxycholate(c) => 2 ADP(c) + 2 Pi(c) + Glycochenodeoxycholate(b)
1027. r1027: Glycochenodeoxycholate(s) + Lepidimoide(s) <=> Glycochenodeoxycholate(c) + Lepidimoide(c)
1028. r1028: Taurochenodeoxycholate(c) + 2 ATP(c) + 2 H2O(c) => Taurochenodeoxycholate(b) + 2 ADP(c) + 2 Pi(c)
1029. r1029: Taurochenodeoxycholate(p) + 2 ATP(p) + 2 H2O(p) => Taurochenodeoxycholate(b) + 2 ADP(p) + 2 Pi(p)
1030. r1030: Xanthurenate(c) <=> Xanthurenate(s)
1031. r1031: Glucose(c) <=> Glucose(r)
1032. r1032: Glucose(s) <=> Glucose(c)
1033. r1033: Fibrinogen(c) <=> Fibrinogen(s)
1034. r1034: Fibrinogen(s) => Fibrinogen(l)
1035. r1035: Adenosine(c) <=> Adenosine(m)
1036. r1036: Adenosine(s) <=> Adenosine(c)
1037. r1037: Thymidine(c) <=> Thymidine(m)
1038. r1038: Thymidine(s) <=> Thymidine(c)
1039. r1039: Uridine(s) <=> Uridine(c)
1040. r1040: Guanosine(c) <=> Guanosine(m)
1041. r1041: Guanosine(s) <=> Guanosine(c)
1042. r1042: Cytidine(s) + Na+(s) => Cytidine(c) + Na+(c)
1043. r1043: Deoxyadenosine(s) + Na+(s) => Deoxyadenosine(c) + Na+(c)
1044. r1044: Deoxycytidine(s) + Na+(s) => Deoxycytidine(c) + Na+(c)
1045. r1045: Na+(s) + Deoxyguanosine(s) => Na+(c) + Deoxyguanosine(c)
1046. r1046: Inosine(c) <=> Inosine(s)
1047. r1047: Pi(c) + H+(PG)(c) => Pi(m) + H+(PG)(m)
1048. r1048: Haptoglobin(c) <=> Haptoglobin(s)
1049. r1049: Haptoglobin(s) => Haptoglobin(l)
1050. r1050: Cholesterol(s) <=> Cholesterol(c)
1051. r1051: Cholesterol(l) <=> Cholesterol(r)
1052. r1052: Cholesterol(l) => Cholesterol(c)
1053. r1053: LDL(s) => LDL(l)
1054. r1054: Plasminogen(c) <=> Plasminogen(s)
1055. r1055: Plasminogen(s) => Plasminogen(l)
1056. r1056: Prothrombin(c) <=> Prothrombin(s)
1057. r1057: Prothrombin(s) => Prothrombin(l)
1058. r1058: Arginine(s) <=> Arginine(c)
1059. r1059: Arginine(l) => Arginine(c)
1060. r1060: Asparagine(c) => Asparagine(m)
1061. r1061: Asparagine(l) => Asparagine(c)
1062. r1062: Aspartate(l) => Aspartate(c)
1063. r1063: Cysteine(l) => Cysteine(c)
1064. r1064: Glutamine(c) <=> Glutamine(l)
1065. r1065: Glycine(l) => Glycine(c)
1066. r1066: Histidine(s) <=> Histidine(c)
1067. r1067: Histidine(l) => Histidine(c)
1068. r1068: Leucine(l) => Leucine(c)
1069. r1069: Lysine(c) <=> Lysine(s)
1070. r1070: Lysine(c) <=> Lysine(m)
1071. r1071: Lysine(l) => Lysine(c)
1072. r1072: Methionine(s) <=> Methionine(c)
1073. r1073: Methionine(l) => Methionine(c)
1074. r1074: Phenylalanine(l) => Phenylalanine(c)
1075. r1075: Proline(l) => Proline(c)
1076. r1076: Serine(l) => Serine(c)
1077. r1077: Tryptophan(l) => Tryptophan(c)
1078. r1078: Tyrosine(c) => Tyrosine(m)
1079. r1079: Tyrosine(s) <=> Tyrosine(c)
1080. r1080: Tyrosine(l) => Tyrosine(c)
1081. r1081: ApoTransferin(c) <=> ApoTransferin(s)
1082. r1082: ApoTransferin(s) => ApoTransferin(l)
1083. r1083: VLDL(r) => VLDL(s)
1084. r1084: VLDL(s) => VLDL(l)
1085. r1085: NH4+(c) <=> NH3(c)
1086. r1086: NH4+(s) <=> NH3(s)
1087. r1087: Acetate(c) <=> Acetate(m)
1088. r1088: Citrate(s) + H+(PG)(s) <=> Citrate(c) + H+(PG)(c)
1089. r1089: Na+(s) + Guanosine(s) => Na+(c) + Guanosine(c)
1090. r1090: Citrate(s) + Na+(s) => Citrate(c) + Na+(c)
1091. r1091: ATP(c) + NAD+(c) => ADP(c) + NADP+(c)
1092. r1092: 63 Alanine(c) + 27 Arginine(c) + 35 Cysteine(c) + 13 Glycine(c) + 16 Histidine(c) + 9 Isoleucine(c) + 64 Leucine(c) + 7 Methionine(c) + 35 Phenylalanine(c) + 24 Proline(c) + 28 Serine(c) + 29 Threonine(c) + 2 Tryptophan(c) + 19 Tyrosine(c) + 43 Valine(c) + 62 Glutamate(c) + 20 Glutamine(c) + 2436 ATP(c) + 2436 H2O(c) + 17 Asparagine(c) + 36 Aspartate(c) + 60 Lysine(c) => Albumin(c) + 609 AMP(c) + 609 PPi(c) + 1827 ADP(c) + 1827 Pi(c)
1093. r1093: 34 Alanine(c) + 16 Arginine(c) + 3 Cysteine(c) + 16 Glycine(c) + 9 Histidine(c) + 20 Isoleucine(c) + 59 Leucine(c) + 14 Methionine(c) + 25 Phenylalanine(c) + 16 Proline(c) + 30 Serine(c) + 29 Threonine(c) + 3 Tryptophan(c) + 9 Tyrosine(c) + 24 Valine(c) + 17 Glutamine(c) + 29 Glutamate(c) + 1692 ATP(c) + 1692 H2O(c) + 19 Asparagine(c) + 25 Aspartate(c) + 26 Lysine(c) => 423 AMP(c) + 423 PPi(c) + 1269 ADP(c) + 1269 Pi(c) + Antichymotrypsin(c)
1094. r1094: 26 Alanine(c) + 7 Arginine(c) + 3 Cysteine(c) + 24 Glycine(c) + 13 Histidine(c) + 20 Isoleucine(c) + 51 Leucine(c) + 10 Methionine(c) + 27 Phenylalanine(c) + 19 Proline(c) + 25 Serine(c) + 30 Threonine(c) + 3 Tryptophan(c) + 6 Tyrosine(c) + 27 Valine(c) + 18 Glutamine(c) + 32 Glutamate(c) + 1672 ATP(c) + 1672 H2O(c) + 19 Asparagine(c) + 24 Aspartate(c) + 34 Lysine(c) => Antitrypsin(c) + 418 AMP(c) + 418 PPi(c) + 1254 ADP(c) + 1254 Pi(c)
1095. r1095: 275 Alanine(c) + 150 Arginine(c) + 25 Cysteine(c) + 207 Glycine(c) + 115 Histidine(c) + 285 Isoleucine(c) + 533 Leucine(c) + 79 Methionine(c) + 224 Phenylalanine(c) + 171 Proline(c) + 392 Serine(c) + 300 Threonine(c) + 37 Tryptophan(c) + 151 Tyrosine(c) + 252 Valine(c) + 230 Glutamine(c) + 298 Glutamate(c) + 18244 ATP(c) + 18244 H2O(c) + 247 Asparagine(c) + 233 Aspartate(c) + 357 Lysine(c) => ApoB100(c) + 4561 AMP(c) + 4561 PPi(c) + 13683 ADP(c) + 13683 Pi(c)
1096. r1096: 11 Alanine(c) + 2 Cysteine(c) + 5 Glutamate(c) + 3 Phenylalanine(c) + 6 Glycine(c) + Histidine(c) + 4 Isoleucine(c) + 20 Leucine(c) + 5 Methionine(c) + 9 Proline(c) + 7 Glutamine(c) + 9 Arginine(c) + 8 Serine(c) + 6 Threonine(c) + 11 Valine(c) + 4 Tyrosine(c) + 496 ATP(c) + 496 H2O(c) + 8 Aspartate(c) + 4 Lysine(c) + Asparagine(c) => Apo-ACP(c) + 124 AMP(c) + 124 PPi(c) + 372 ADP(c) + 372 Pi(c)
1097. r1097: 3 Alanine(m) + Cysteine(m) + 9 Glutamate(m) + 3 Phenylalanine(m) + 3 Glycine(m) + Histidine(m) + 8 Isoleucine(m) + 10 Leucine(m) + 5 Methionine(m) + 5 Proline(m) + 3 Glutamine(m) + Arginine(m) + 3 Serine(m) + Threonine(m) + 6 Valine(m) + 4 Tyrosine(m) + 348 ATP(m) + 348 H2O(m) + 13 Aspartate(m) + 7 Lysine(m) + Asparagine(m) => mitoApo-ACP(m) + 261 ADP(m) + 261 Pi(m) + 87 AMP(m) + 87 PPi(m)
1098. r1098: 5 Alanine(c) + 4 Arginine(c) + 3 Glycine(c) + 4 Isoleucine(c) + 12 Leucine(c) + 2 Methionine(c) + 4 Phenylalanine(c) + 4 Proline(c) + 9 Serine(c) + 3 Threonine(c) + Tryptophan(c) + 7 Valine(c) + 3 Glutamine(c) + 8 Glutamate(c) + 332 ATP(c) + 332 H2O(c) + Asparagine(c) + 4 Aspartate(c) + 9 Lysine(c) => ApoC1(c) + 83 AMP(c) + 83 PPi(c) + 249 ADP(c) + 249 Pi(c)
1099. r1099: 7 Alanine(c) + 2 Arginine(c) + 8 Glutamine(c) + 5 Glycine(c) + Isoleucine(c) + 15 Leucine(c) + 3 Methionine(c) + 4 Phenylalanine(c) + 5 Proline(c) + 9 Serine(c) + 10 Threonine(c) + Tryptophan(c) + 5 Tyrosine(c) + 7 Valine(c) + 8 Glutamate(c) + 404 ATP(c) + 404 H2O(c) + Asparagine(c) + 4 Aspartate(c) + 6 Lysine(c) => ApoC2(c) + 101 AMP(c) + 101 PPi(c) + 303 ADP(c) + 303 Pi(c)
1100. r1100: 15 Alanine(c) + 4 Arginine(c) + 3 Glycine(c) + Histidine(c) + 11 Leucine(c) + 3 Methionine(c) + 4 Phenylalanine(c) + 3 Proline(c) + 12 Serine(c) + 5 Threonine(c) + 3 Tryptophan(c) + 2 Tyrosine(c) + 9 Valine(c) + 6 Glutamine(c) + 5 Glutamate(c) + 396 ATP(c) + 396 H2O(c) + 7 Aspartate(c) + 6 Lysine(c) => ApoC3(c) + 99 AMP(c) + 99 PPi(c) + 297 ADP(c) + 297 Pi(c)
1101. r1101: 134 Alanine(c) + 134 Arginine(c) + 48 Cysteine(c) + 262 Glycine(c) + 62 Histidine(c) + 104 Isoleucine(c) + 166 Leucine(c) + 48 Methionine(c) + 98 Phenylalanine(c) + 114 Proline(c) + 278 Serine(c) + 182 Threonine(c) + 60 Tryptophan(c) + 98 Tyrosine(c) + 122 Valine(c) + 110 Glutamine(c) + 186 Glutamate(c) + 10696 ATP(c) + 10696 H2O(c) + 138 Asparagine(c) + 176 Aspartate(c) + 154 Lysine(c) => Fibrinogen(c) + 2674 AMP(c) + 2674 PPi(c) + 8022 ADP(c) + 8022 Pi(c)
1102. r1102: 30 Alanine(c) + 9 Arginine(c) + 12 Cysteine(c) + 31 Glycine(c) + 13 Histidine(c) + 18 Isoleucine(c) + 31 Leucine(c) + 5 Methionine(c) + 8 Phenylalanine(c) + 21 Proline(c) + 18 Serine(c) + 22 Threonine(c) + 8 Tryptophan(c) + 21 Tyrosine(c) + 36 Valine(c) + 17 Glutamine(c) + 25 Glutamate(c) + 1624 ATP(c) + 1624 H2O(c) + 21 Asparagine(c) + 25 Aspartate(c) + 35 Lysine(c) => Haptoglobin(c) + 406 AMP(c) + 406 PPi(c) + 1218 ADP(c) + 1218 Pi(c)
1103. r1103: 37 Alanine(c) + 42 Arginine(c) + 48 Cysteine(c) + 62 Glycine(c) + 24 Histidine(c) + 22 Isoleucine(c) + 48 Leucine(c) + 11 Methionine(c) + 21 Phenylalanine(c) + 69 Proline(c) + 56 Serine(c) + 61 Threonine(c) + 19 Tryptophan(c) + 30 Tyrosine(c) + 48 Valine(c) + 31 Glutamine(c) + 56 Glutamate(c) + 3240 ATP(c) + 3240 H2O(c) + 40 Asparagine(c) + 36 Aspartate(c) + 49 Lysine(c) => Plasminogen(c) + 810 AMP(c) + 810 PPi(c) + 2430 ADP(c) + 2430 Pi(c)